Putative Altered Signaling Events occurring upon treatment of GSI
Dose-Dependent Proteomic Analysis of Glioblastoma Cancer Stem Cells upon Treatment with Gamma-Secretase Inhibitor. Lan Dai, et al. Proteomics. ;11(23):4529-4540. PMC3517080, F5

Putative Altered Signaling Events occurring upon treatment of GSI. From our current understanding: GBM CSCs signals Notch pathway leading to a constitutive activation. Sequentially, Notch signaling activates the proliferation and maintenance of the undifferentiated CSCs, while suppressing apoptosis and differentiation. Treating GBM CSCs with GSI impairs Notch signaling and therefore reverses the above effects, which is suggested from our results and previous publications. In addition, NFR2-mediated oxidative response and Glycolysis are also suggested to be down-regulated from our results possibly due to their crosstalk with Notch signaling.Solid line/arrow indicates a conclusion that is drawn based on our results and/or from previous publications with higher confidence. Dashed line/arrow indicates our hypothesis. The direction of an arrow placed in each node represents up/down-regulation of this protein or signaling pathway, while the arrow used to link adjacent nodes represents activation and the blunt end represents inhibition. Blue arrow/line indicates the native state of GBM CSCs while yellow arrow/line indicates the alterations occurring upon GSI treatment. Black arrow indicates the up/down-regulation detected in this study while red arrow indicates the ones that have been further validated by orthogonal approaches in our experiment.

Possible Homo sapiens genes, matched automatically to the figure's text: MYH9, TUBB3, GFAP, VDAC1, PA2G4, PCNA
Possible Mus musculus genes, matched automatically to the figure's text: Myh9, Tubb3, Gfap, Vdac1, Pa2g4, Pcna
